Pathway: Metabolic pathways (part 5 of 40)
KEGG reference pathway map01100

Tetrahydrofolate biosynthesis, GTP => THF (module M00126):
Step 12: Dihydrofolate <=> Tetrahydrofolate. Reaction R00936: Tetrahydrofolate + NAD+ <=> Dihydrofolate + NADH + H+ [EC 1.5.1.3]. Catalysed by dihydrofolate reductase (DHFR, folA, K00287); dihydromonapterin reductase / dihydrofolate reductase (folM, K13938); dihydrofolate reductase / thymidylate synthase (DHFR-TS, K13998); dihydrofolate reductase (trimethoprim resistance protein) (dfrA1, dhfr, K18589); dihydrofolate reductase (trimethoprim resistance protein) (dfrA12, dhfr, K18590); dihydrofolate reductase (trimethoprim resistance protein) (dfrD, dhfr, K18591); dihydrofolate reductase (trimethoprim resistance protein) (dfrA10, dfr10, K19643); dihydrofolate reductase (trimethoprim resistance protein) (dfrA19, dfrA18, K19644); dihydrofolate reductase (trimethoprim resistance protein) (dfrB, dfr2, K19645). Alternatively: Reaction R00939: Tetrahydrofolate + NADP+ <=> Dihydrofolate + NADPH + H+ [EC 1.5.1.3]. Catalysed by dihydrofolate reductase (DHFR, folA, K00287); dihydromonapterin reductase / dihydrofolate reductase (folM, K13938); dihydrofolate reductase / thymidylate synthase (DHFR-TS, K13998); dihydrofolate reductase (trimethoprim resistance protein) (dfrA1, dhfr, K18589); dihydrofolate reductase (trimethoprim resistance protein) (dfrA12, dhfr, K18590); dihydrofolate reductase (trimethoprim resistance protein) (dfrD, dhfr, K18591); dihydrofolate reductase (trimethoprim resistance protein) (dfrA10, dfr10, K19643); dihydrofolate reductase (trimethoprim resistance protein) (dfrA19, dfrA18, K19644); dihydrofolate reductase (trimethoprim resistance protein) (dfrB, dfr2, K19645).

Methionine salvage pathway (module M00034):
Step 1: L-Methionine <=> S-Adenosyl-L-methionine. Reaction R00177: Orthophosphate + Diphosphate + S-Adenosyl-L-methionine <=> ATP + L-Methionine + H2O [EC 2.5.1.6]. Catalysed by S-adenosylmethionine synthetase (metK, MAT, K00789).
Step 2: S-Adenosyl-L-methionine <=> S-Adenosylmethioninamine. Reaction R00178: S-Adenosyl-L-methionine + H+ <=> S-Adenosylmethioninamine + CO2 [EC 4.1.1.50]. Catalysed by S-adenosylmethionine decarboxylase (speD, AMD1, K01611).
Step 3: S-Adenosylmethioninamine <=> 5'-Methylthioadenosine. Reaction R01920: S-Adenosylmethioninamine + Putrescine <=> 5'-Methylthioadenosine + Spermidine [EC 2.5.1.16]. Catalysed by spermidine synthase (speE, SRM, K00797); spermidine synthase / saccharopine dehydrogenase (NADP+, L-glutamate-forming) (SPE3-LYS9, K24034).
Step 4: 5'-Methylthioadenosine <=> 5-Methylthio-D-ribose. Reaction R01401: 5'-Methylthioadenosine + H2O <=> Adenine + 5-Methylthio-D-ribose [EC 3.2.2.16, 3.2.2.9]. Catalysed by adenosylhomocysteine nucleosidase (mtnN, mtn, K01243); 5'-methylthioadenosine nucleosidase (MTN, K01244); adenosylhomocysteine/aminodeoxyfutalosine nucleosidase (K18284).
Step 5: 5-Methylthio-D-ribose <=> S-Methyl-5-thio-D-ribose 1-phosphate. Reaction R04143: ATP + 5-Methylthio-D-ribose <=> ADP + S-Methyl-5-thio-D-ribose 1-phosphate [EC 2.7.1.100]. Catalysed by 5-methylthioribose kinase (mtnK, K00899).
- Alternative to steps 4-5: 5'-Methylthioadenosine <=> S-Methyl-5-thio-D-ribose 1-phosphate. Reaction R01402: 5'-Methylthioadenosine + Orthophosphate <=> Adenine + S-Methyl-5-thio-D-ribose 1-phosphate [EC 2.4.2.28]. Catalysed by 5'-methylthioadenosine phosphorylase (mtaP, MTAP, K00772); purine-nucleoside/S-methyl-5'-thioadenosine phosphorylase / adenosine deaminase (LACC1, yfiH, K05810).
Step 6: Reaction R04420: S-Methyl-5-thio-D-ribose 1-phosphate <=> S-Methyl-5-thio-D-ribulose 1-phosphate [EC 5.3.1.23]. Catalysed by methylthioribose-1-phosphate isomerase (mtnA, K08963).
Step 7: S-Methyl-5-thio-D-ribulose 1-phosphate <=> 2,3-Diketo-5-methylthiopentyl-1-phosphate. Reaction R07392: S-Methyl-5-thio-D-ribulose 1-phosphate <=> 2,3-Diketo-5-methylthiopentyl-1-phosphate + H2O [EC 4.2.1.109]. Catalysed by methylthioribulose-1-phosphate dehydratase (mtnB, K08964); methylthioribulose 1-phosphate dehydratase / enolase-phosphatase E1 (DEP1, K16054).
Step 8: Reaction R07393: 2,3-Diketo-5-methylthiopentyl-1-phosphate <=> 2-Hydroxy-3-keto-5-methylthiopentenyl-1-phosphate [EC 3.1.3.77, 5.3.2.5]. Catalysed by 2,3-diketo-5-methylthiopentyl-1-phosphate enolase (mtnW, K08965).
Step 9: 2-Hydroxy-3-keto-5-methylthiopentenyl-1-phosphate <=> 1,2-Dihydroxy-5-(methylthio)pent-1-en-3-one. Reaction R07394: 2-Hydroxy-3-keto-5-methylthiopentenyl-1-phosphate + H2O <=> 1,2-Dihydroxy-5-(methylthio)pent-1-en-3-one + Orthophosphate [EC 3.1.3.77, 3.1.3.87]. Catalysed by 2-hydroxy-3-keto-5-methylthiopentenyl-1-phosphate phosphatase (mtnX, K08966).
- Alternative to steps 8-9: 2,3-Diketo-5-methylthiopentyl-1-phosphate <=> 1,2-Dihydroxy-5-(methylthio)pent-1-en-3-one. Reaction R07395: 2,3-Diketo-5-methylthiopentyl-1-phosphate + H2O <=> 1,2-Dihydroxy-5-(methylthio)pent-1-en-3-one + Orthophosphate [EC 3.1.3.77]. Catalysed by enolase-phosphatase E1 (mtnC, ENOPH1, K09880); methylthioribulose 1-phosphate dehydratase / enolase-phosphatase E1 (DEP1, K16054).
Step 10: 1,2-Dihydroxy-5-(methylthio)pent-1-en-3-one <=> 4-Methylthio-2-oxobutanoic acid. Reaction R07364: 1,2-Dihydroxy-5-(methylthio)pent-1-en-3-one + Oxygen <=> 4-Methylthio-2-oxobutanoic acid + Formate [EC 1.13.11.54]. Catalysed by 1,2-dihydroxy-3-keto-5-methylthiopentene dioxygenase (mtnD, mtnZ, K08967).
Step 11: 4-Methylthio-2-oxobutanoic acid => L-Methionine. Reaction R07396: 4-Methylthio-2-oxobutanoic acid + L-Glutamate <=> L-Methionine + 2-Oxoglutarate [EC 2.6.1.5, 2.6.1.57]. Catalysed by tyrosine aminotransferase (TAT, K00815); aromatic-amino-acid transaminase (tyrB, K00832). Alternatively: Reaction R12507: L-Glutamine + 4-Methylthio-2-oxobutanoic acid <=> 2-Oxoglutaramate + L-Methionine [EC 2.6.1.117]. Catalysed by L-glutamine---4-(methylsulfanyl)-2-oxobutanoate aminotransferase (mtnE, mtnV, K08969); L-glutamine---4-(methylsulfanyl)-2-oxobutanoate aminotransferase (GTK, K23977).

Gibberellin A1 biosynthesis, GGPP => GA1 (module M00929):
Step 1: Reaction R02068: Geranylgeranyl diphosphate <=> ent-Copalyl diphosphate [EC 5.5.1.13]. Catalysed by ent-copalyl diphosphate synthase (K04120); ent-copalyl diphosphate/ent-kaurene synthase (CPS-KS, K20657); ent-copalyl diphosphate/ent-kaurene/ent-beyerene synthase (CPS-KS, K27636).
Step 2: ent-Copalyl diphosphate <=> ent-Kaurene. Reaction R05092: ent-Copalyl diphosphate <=> ent-Kaurene + Diphosphate [EC 4.2.3.19]. Catalysed by ent-kaurene synthase (K04121); ent-copalyl diphosphate/ent-kaurene synthase (CPS-KS, K20657); ent-copalyl diphosphate/ent-kaurene/ent-beyerene synthase (CPS-KS, K27636).
Step 3: ent-Kaurene <=> Kaur-16-en-18-ol. Reaction R06291: ent-Kaurene + [Reduced NADPH---hemoprotein reductase] + Oxygen <=> Kaur-16-en-18-ol + [Oxidized NADPH---hemoprotein reductase] + H2O [EC 1.14.14.86]. Catalysed by ent-kaurene oxidase (GA3, CYP701, K04122); ent-kaurene oxidase (CYP503, K21292).
Step 4: Kaur-16-en-18-ol <=> Kaur-16-en-18-al. Reaction R06292: Kaur-16-en-18-ol + [Reduced NADPH---hemoprotein reductase] + Oxygen <=> Kaur-16-en-18-al + [Oxidized NADPH---hemoprotein reductase] + 2 H2O [EC 1.14.14.86]. Catalysed by ent-kaurene oxidase (GA3, CYP701, K04122); ent-kaurene oxidase (CYP503, K21292).
Step 5: Kaur-16-en-18-al <=> Kaur-16-en-18-oic acid. Reaction R06293: Kaur-16-en-18-al + [Reduced NADPH---hemoprotein reductase] + Oxygen <=> Kaur-16-en-18-oic acid + [Oxidized NADPH---hemoprotein reductase] + H2O [EC 1.14.14.86]. Catalysed by ent-kaurene oxidase (GA3, CYP701, K04122); ent-kaurene oxidase (CYP503, K21292).
Step 6: Kaur-16-en-18-oic acid <=> ent-7alpha-Hydroxykaur-16-en-19-oic acid. Reaction R06294: Kaur-16-en-18-oic acid + [Reduced NADPH---hemoprotein reductase] + Oxygen <=> ent-7alpha-Hydroxykaur-16-en-19-oic acid + [Oxidized NADPH---hemoprotein reductase] + H2O [EC 1.14.14.107]. Catalysed by ent-kaurenoic acid monooxygenase (KAO, CYP88A, K04123); cytochrome P450 monooxygenase 1 (P450I, CYP68A, K12917).
Step 7: ent-7alpha-Hydroxykaur-16-en-19-oic acid <=> Gibberellin A12 aldehyde. Reaction R06295: ent-7alpha-Hydroxykaur-16-en-19-oic acid + [Reduced NADPH---hemoprotein reductase] + Oxygen <=> Gibberellin A12 aldehyde + [Oxidized NADPH---hemoprotein reductase] + 2 H2O [EC 1.14.14.107]. Catalysed by ent-kaurenoic acid monooxygenase (KAO, CYP88A, K04123); cytochrome P450 monooxygenase 1 (P450I, CYP68A, K12917).
Step 8: Reaction R06341: Gibberellin A12 aldehyde <=> Gibberellin A14 aldehyde. Catalysed by cytochrome P450 monooxygenase 1 (P450I, CYP68A, K12917).
Step 9: Reaction R06339: Gibberellin A14 aldehyde <=> Gibberellin A14. Catalysed by cytochrome P450 monooxygenase 1 (P450I, CYP68A, K12917).
Step 10: Reaction R06324: Gibberellin A14 <=> Gibberellin A37 open lactone. Catalysed by cytochrome P450 monooxygenase 2 (P450II, CYP68B, K12918).
Step 11: Reaction R06325: Gibberellin A37 open lactone <=> Gibberellin A36. Catalysed by cytochrome P450 monooxygenase 2 (P450II, CYP68B, K12918).
Step 12: Gibberellin A36 <=> Gibberellin A4. Reaction R06327: Gibberellin A36 <=> Gibberellin A4 + CO2. Catalysed by cytochrome P450 monooxygenase 2 (P450II, CYP68B, K12918).
Step 13: Reaction R06619: Gibberellin A4 <=> Gibberellin A1. Catalysed by cytochrome P450 monooxygenase 3 (P450III, CYP69A, K12919).

Cobalamin biosynthesis, anaerobic, uroporphyrinogen III => sirohydrochlorin => cobyrinate a,c-diamide (module M00924):
Step 1: Uroporphyrinogen III <=> Precorrin 2. Reaction R03194: 2 S-Adenosyl-L-methionine + Uroporphyrinogen III <=> 2 S-Adenosyl-L-homocysteine + Precorrin 2 [EC 2.1.1.107]. Catalysed by uroporphyrin-III C-methyltransferase (MET1, K00589); uroporphyrin-III C-methyltransferase / precorrin-2 dehydrogenase / sirohydrochlorin ferrochelatase (cysG, K02302); uroporphyrin-III C-methyltransferase (cobA, K02303); uroporphyrin-III C-methyltransferase (hemX, K02496); uroporphyrinogen III methyltransferase / synthase (cobA-hemD, K13542); uroporphyrinogen III methyltransferase / synthase (hemDX, K13543).
Step 2: Precorrin 2 <=> Sirohydrochlorin. Reaction R03947: Precorrin 2 + NAD+ <=> Sirohydrochlorin + NADH + H+ [EC 1.3.1.76]. Catalysed by uroporphyrin-III C-methyltransferase / precorrin-2 dehydrogenase / sirohydrochlorin ferrochelatase (cysG, K02302); precorrin-2 dehydrogenase / sirohydrochlorin ferrochelatase (MET8, K02304); precorrin-2 dehydrogenase (sirC, K24866).
Step 3: Sirohydrochlorin <=> Cobalt-sirohydrochlorin. Reaction R05807: Sirohydrochlorin + Cobalt ion <=> Cobalt-sirohydrochlorin + 2 H+ [EC 4.99.1.3]. Catalysed by sirohydrochlorin cobaltochelatase (cbiK, K02190); sirohydrochlorin cobaltochelatase (cbiX, K03795); sirohydrochlorin cobalto/nickelchelatase (cfbA, K22011).
Step 4: Cobalt-sirohydrochlorin <=> Cobalt-factor III. Reaction R05808: Cobalt-sirohydrochlorin + S-Adenosyl-L-methionine <=> Cobalt-factor III + S-Adenosyl-L-homocysteine [EC 2.1.1.151]. Catalysed by precorrin-2/cobalt-factor-2 C20-methyltransferase (cobI-cbiL, K03394); precorrin-2 C20-methyltransferase / precorrin-3B C17-methyltransferase (cobIJ, K13540).
Step 5: Cobalt-factor III <=> Cobalt-precorrin 4. Reaction R11580: S-Adenosyl-L-methionine + Cobalt-factor III + Reduced acceptor <=> S-Adenosyl-L-homocysteine + Cobalt-precorrin 4 + Acceptor [EC 2.1.1.272]. Catalysed by precorrin-3B C17-methyltransferase / cobalt-factor III methyltransferase (cobJ, cbiH, K05934); cobalt-precorrin 5A hydrolase / cobalt-factor III methyltransferase / precorrin-3B C17-methyltransferase (cbiGH-cobJ, K13541); cobalt-factor III methyltransferase (cbiH60, K21479).
Step 6: Cobalt-precorrin 4 <=> Cobalt-precorrin 5A. Reaction R05810: Cobalt-precorrin 4 + S-Adenosyl-L-methionine <=> Cobalt-precorrin 5A + S-Adenosyl-L-homocysteine [EC 2.1.1.271]. Catalysed by precorrin-4/cobalt-precorrin-4 C11-methyltransferase (cobM, cbiF, K05936).
Step 7: Cobalt-precorrin 5A <=> Cobalt-precorrin 5B. Reaction R07772: Cobalt-precorrin 5A + H2O <=> Cobalt-precorrin 5B + Acetaldehyde [EC 3.7.1.12]. Catalysed by cobalt-precorrin 5A hydrolase (cbiG, K02189); cobalt-precorrin 5A hydrolase / cobalt-factor III methyltransferase / precorrin-3B C17-methyltransferase (cbiGH-cobJ, K13541).
Step 8: Cobalt-precorrin 5B <=> Cobalt-precorrin 6. Reaction R07773: Cobalt-precorrin 5B + S-Adenosyl-L-methionine <=> Cobalt-precorrin 6 + S-Adenosyl-L-homocysteine [EC 2.1.1.195]. Catalysed by cobalt-precorrin-5B (C1)-methyltransferase (cbiD, K02188).
Step 9: Cobalt-precorrin 6 <=> Cobalt-dihydro-precorrin 6. Reaction R05812: Cobalt-precorrin 6 + NADH + H+ <=> Cobalt-dihydro-precorrin 6 + NAD+ [EC 1.3.1.106]. Catalysed by precorrin-6A/cobalt-precorrin-6A reductase (cobK-cbiJ, K05895).
Step 10: Cobalt-dihydro-precorrin 6 <=> Cobalt-precorrin 7. Reaction R07774: Cobalt-dihydro-precorrin 6 + S-Adenosyl-L-methionine <=> Cobalt-precorrin 7 + S-Adenosyl-L-homocysteine + CO2 [EC 2.1.1.196]. Catalysed by precorrin-6B C5,15-methyltransferase / cobalt-precorrin-6B C5,C15-methyltransferase (cobL-cbiET, K00595); cobalt-precorrin-6B (C15)-methyltransferase (cbiT, K02191).
Step 11: Cobalt-precorrin 7 <=> Cobalt-precorrin 8. Reaction R07775: Cobalt-precorrin 7 + S-Adenosyl-L-methionine <=> Cobalt-precorrin 8 + S-Adenosyl-L-homocysteine [EC 2.1.1.289]. Catalysed by precorrin-6B C5,15-methyltransferase / cobalt-precorrin-6B C5,C15-methyltransferase (cobL-cbiET, K00595); cobalt-precorrin-7 (C5)-methyltransferase (cbiE, K03399).
Step 12: Reaction R05814: Cobalt-precorrin 8 <=> Cobyrinate [EC 5.4.99.60]. Catalysed by precorrin-8X/cobalt-precorrin-8 methylmutase (cobH-cbiC, K06042).
Step 13: Cobyrinate <=> Cob(II)yrinate a,c diamide. Reaction R05815: Cobyrinate + 2 L-Glutamine + 2 ATP + 2 H2O <=> Cob(II)yrinate a,c diamide + 2 L-Glutamate + 2 ADP + 2 Orthophosphate [EC 6.3.5.11]. Catalysed by cobyrinic acid a,c-diamide synthase (cobB-cbiA, K02224).

Noscapine biosynthesis, (S)-reticuline => noscapine (module M00946):
Step 1: (S)-Reticuline <=> (S)-Scoulerine. Reaction R03831: (S)-Reticuline + Oxygen <=> (S)-Scoulerine + Hydrogen peroxide [EC 1.21.3.3]. Catalysed by reticuline oxidase (BBE1, K00307).
Step 2: (S)-Scoulerine <=> Isocorypalmine. Reaction R03835: S-Adenosyl-L-methionine + (S)-Scoulerine <=> S-Adenosyl-L-homocysteine + Isocorypalmine [EC 2.1.1.117]. Catalysed by (S)-scoulerine 9-O-methyltransferase (SMT, K13397).
Step 3: Isocorypalmine <=> (S)-Canadine. Reaction R04400: Isocorypalmine + [Reduced NADPH---hemoprotein reductase] + Oxygen <=> (S)-Canadine + [Oxidized NADPH---hemoprotein reductase] + 2 H2O [EC 1.14.19.68]. Catalysed by (S)-stylopine/(S)-canadine/(S)-nandinine synthase (CYP719A1_2_3_13, K13395).
Step 4: (S)-Canadine <=> (S)-cis-N-Methylcanadine. Reaction R08789: S-Adenosyl-L-methionine + (S)-Canadine <=> S-Adenosyl-L-homocysteine + (S)-cis-N-Methylcanadine [EC 2.1.1.122]. Catalysed by (S)-tetrahydroprotoberberine N-methyltransferase (K13396).
Step 5: (S)-cis-N-Methylcanadine <=> (S)-1-Hydroxy-cis-N-methylcanadine. Reaction R11687: (S)-cis-N-Methylcanadine + [Reduced NADPH---hemoprotein reductase] + Oxygen <=> (S)-1-Hydroxy-cis-N-methylcanadine + [Oxidized NADPH---hemoprotein reductase] + H2O [EC 1.14.14.166]. Catalysed by (S)-N-methylcanadine 1-hydroxylase (CYP82Y1, K20621).
Step 6: (S)-1-Hydroxy-cis-N-methylcanadine <=> (13S,14R)-1,13-Dihydroxy-cis-N-methylcanadine. Reaction R11688: (S)-1-Hydroxy-cis-N-methylcanadine + [Reduced NADPH---hemoprotein reductase] + Oxygen <=> (13S,14R)-1,13-Dihydroxy-cis-N-methylcanadine + [Oxidized NADPH---hemoprotein reductase] + H2O [EC 1.14.14.163]. Catalysed by (S)-1-hydroxy-N-methylcanadine 13-hydroxylase (CYP82X2, K22094).
Step 7: (13S,14R)-1,13-Dihydroxy-cis-N-methylcanadine <=> (13S,14R)-13-O-Acetyl-1-hydroxy-cis-N-methylcanadine. Reaction R11689: (13S,14R)-1,13-Dihydroxy-cis-N-methylcanadine + Acetyl-CoA <=> (13S,14R)-13-O-Acetyl-1-hydroxy-cis-N-methylcanadine + CoA [EC 2.3.1.285]. Catalysed by (13S,14R)-1,13-dihydroxy-N-methylcandine 13-O-acetyltransferase (AT1, K22095).
Step 8: (13S,14R)-13-O-Acetyl-1-hydroxy-cis-N-methylcanadine <=> (13S,14R)-13-O-Acetyl-1,8-dihydroxy-cis-N-methylcanadine. Reaction R11690: (13S,14R)-13-O-Acetyl-1-hydroxy-cis-N-methylcanadine + [Reduced NADPH---hemoprotein reductase] + Oxygen <=> (13S,14R)-13-O-Acetyl-1,8-dihydroxy-cis-N-methylcanadine + [Oxidized NADPH---hemoprotein reductase] + H2O [EC 1.14.14.167]. Catalysed by (13S,14R)-13-O-acetyl-1-hydroxy-N-methylcanadine 8-hydroxylase (CYP82X1, K22096).
Step 9: (13S,14R)-13-O-Acetyl-1,8-dihydroxy-cis-N-methylcanadine <=> 4'-O-Desmethyl-3-O-acetylpapaveroxine. Reaction R11691: (13S,14R)-13-O-Acetyl-1,8-dihydroxy-cis-N-methylcanadine <=> 4'-O-Desmethyl-3-O-acetylpapaveroxine + H+. Non-enzymatic.
Step 10: 4'-O-Desmethyl-3-O-acetylpapaveroxine <=> 3-O-Acetylpapaveroxine. Reaction R11692: 4'-O-Desmethyl-3-O-acetylpapaveroxine + S-Adenosyl-L-methionine <=> 3-O-Acetylpapaveroxine + S-Adenosyl-L-homocysteine [EC 2.1.1.352, 2.1.1.-]. Catalysed by 3-O-acetyl-4'-O-demethylpapaveroxine 4'-O-methyltransferase subunit OMT2 (OMT2, K23157); 3-O-acetyl-4'-O-demethylpapaveroxine 4'-O-methyltransferase subunit OMT3 (OMT3, K23158).
Step 11: 3-O-Acetylpapaveroxine <=> Papaveroxine. Reaction R11693: 3-O-Acetylpapaveroxine + H2O <=> Papaveroxine + Acetate [EC 3.1.1.105]. Catalysed by 3-O-acetylpapaveroxine carboxylesterase (CXE1, K22097).
Step 12: Reaction R10018: Papaveroxine <=> Narcotine hemiacetal. Non-enzymatic.
Step 13: Narcotine hemiacetal <=> alpha-Narcotine. Reaction R10020: Narcotine hemiacetal + NAD+ <=> alpha-Narcotine + NADH + H+ [EC 1.1.1.415]. Catalysed by noscapine synthase (SDR1, NOS, K22098).

Tocopherol/tocotorienol biosynthesis, homogentisate + phytyl/geranylgeranyl-PP => tocopherol/tocotorienol (module M00112):
Step 1: Phytyl diphosphate + Homogentisate <=> 2-Methyl-6-phytylquinol. Reaction R07500: Phytyl diphosphate + Homogentisate <=> 2-Methyl-6-phytylquinol + Diphosphate + CO2 [EC 2.5.1.115]. Catalysed by homogentisate phytyltransferase / homogentisate geranylgeranyltransferase (HPT, HGGT, K09833).
Step 2: 2-Methyl-6-phytylquinol <=> 2,3-Dimethyl-5-phytylquinol. Reaction R07501: 2-Methyl-6-phytylquinol + S-Adenosyl-L-methionine <=> 2,3-Dimethyl-5-phytylquinol + S-Adenosyl-L-homocysteine [EC 2.1.1.295]. Catalysed by MPBQ/MSBQ methyltransferase (VTE3, APG1, K12502); MPBQ/MSBQ methyltransferase (K18534).
Step 3: Reaction R07502: 2,3-Dimethyl-5-phytylquinol <=> gamma-Tocopherol [EC 5.5.1.24]. Catalysed by tocopherol cyclase (VTE1, SXD1, K09834).
Step 4: gamma-Tocopherol <=> alpha-Tocopherol. Reaction R07236: S-Adenosyl-L-methionine + gamma-Tocopherol <=> S-Adenosyl-L-homocysteine + alpha-Tocopherol [EC 2.1.1.95]. Catalysed by tocopherol O-methyltransferase (K05928).
Step 5: From the product of step 1: Reaction R07503: 2-Methyl-6-phytylquinol <=> delta-Tocopherol [EC 5.5.1.24]. Catalysed by tocopherol cyclase (VTE1, SXD1, K09834).
Step 6: delta-Tocopherol <=> beta-Tocopherol. Reaction R07504: delta-Tocopherol + S-Adenosyl-L-methionine <=> beta-Tocopherol + S-Adenosyl-L-homocysteine [EC 2.1.1.95]. Catalysed by tocopherol O-methyltransferase (K05928).
Step 7: From the substrate of step 1: Geranylgeranyl diphosphate + Homogentisate <=> 6-Geranylgeranyl-2-methylbenzene-1,4-diol. Reaction R10708: Geranylgeranyl diphosphate + Homogentisate <=> Diphosphate + 6-Geranylgeranyl-2-methylbenzene-1,4-diol + CO2 [EC 2.5.1.116]. Catalysed by homogentisate phytyltransferase / homogentisate geranylgeranyltransferase (HPT, HGGT, K09833).
Step 8: 6-Geranylgeranyl-2-methylbenzene-1,4-diol <=> 6-Geranylgeranyl-2,3-dimethylbenzene-1,4-diol. Reaction R10710: S-Adenosyl-L-methionine + 6-Geranylgeranyl-2-methylbenzene-1,4-diol <=> S-Adenosyl-L-homocysteine + 6-Geranylgeranyl-2,3-dimethylbenzene-1,4-diol [EC 2.1.1.295]. Catalysed by MPBQ/MSBQ methyltransferase (VTE3, APG1, K12502); MPBQ/MSBQ methyltransferase (K18534).
Step 9: 6-Geranylgeranyl-2,3-dimethylbenzene-1,4-diol <=> gamma-Tocotrienol. Reaction R10624: gamma-Tocotrienol <=> 6-Geranylgeranyl-2,3-dimethylbenzene-1,4-diol [EC 5.5.1.24]. Catalysed by tocopherol cyclase (VTE1, SXD1, K09834).
Step 10: gamma-Tocotrienol <=> alpha-Tocotrienol. Reaction R10491: S-Adenosyl-L-methionine + gamma-Tocotrienol <=> S-Adenosyl-L-homocysteine + alpha-Tocotrienol [EC 2.1.1.95]. Catalysed by tocopherol O-methyltransferase (K05928).
Step 11: From the product of step 7: 6-Geranylgeranyl-2-methylbenzene-1,4-diol <=> delta-Tocotrienol. Reaction R10623: delta-Tocotrienol <=> 6-Geranylgeranyl-2-methylbenzene-1,4-diol [EC 5.5.1.24]. Catalysed by tocopherol cyclase (VTE1, SXD1, K09834).
Step 12: delta-Tocotrienol <=> beta-Tocotrienol. Reaction R10492: S-Adenosyl-L-methionine + delta-Tocotrienol <=> S-Adenosyl-L-homocysteine + beta-Tocotrienol [EC 2.1.1.95]. Catalysed by tocopherol O-methyltransferase (K05928).

De novo purine biosynthesis, PRPP + glutamine => IMP (module M00048):
Step 1: 5-Phospho-alpha-D-ribose 1-diphosphate + L-Glutamine <=> 5-Phosphoribosylamine. Reaction R01072: 5-Phosphoribosylamine + Diphosphate + L-Glutamate <=> L-Glutamine + 5-Phospho-alpha-D-ribose 1-diphosphate + H2O [EC 2.4.2.14]. Catalysed by amidophosphoribosyltransferase (purF, PPAT, K00764).
Step 2: 5-Phosphoribosylamine <=> 5'-Phosphoribosylglycinamide. Reaction R04144: ATP + 5-Phosphoribosylamine + Glycine <=> ADP + Orthophosphate + 5'-Phosphoribosylglycinamide [EC 6.3.4.13]. Catalysed by phosphoribosylamine---glycine ligase (purD, K01945); phosphoribosylamine--glycine ligase / phosphoribosylglycinamide formyltransferase / phosphoribosylformylglycinamidine cyclo-ligase (GART, K11787); phosphoribosylamine--glycine ligase / phosphoribosylformylglycinamidine cyclo-ligase (ADE5, K11788); fusion protein PurCD (purCD, K13713).
Step 3: 5'-Phosphoribosylglycinamide <=> 5'-Phosphoribosyl-N-formylglycinamide. Reaction R04325: 10-Formyltetrahydrofolate + 5'-Phosphoribosylglycinamide <=> Tetrahydrofolate + 5'-Phosphoribosyl-N-formylglycinamide [EC 2.1.2.2]. Catalysed by phosphoribosylglycinamide formyltransferase (K00601); phosphoribosylglycinamide/phosphoribosylaminoimidazolecarboxamide formyltransferase (purNH, K01492); phosphoribosylglycinamide formyltransferase 1 (purN, K11175); phosphoribosylamine--glycine ligase / phosphoribosylglycinamide formyltransferase / phosphoribosylformylglycinamidine cyclo-ligase (GART, K11787). Alternatively: Reaction R06974: Formate + ATP + 5'-Phosphoribosylglycinamide <=> ADP + Orthophosphate + 5'-Phosphoribosyl-N-formylglycinamide [EC 6.3.1.21]. Catalysed by phosphoribosylglycinamide formyltransferase 2 (purT, K08289).
Step 4: 5'-Phosphoribosyl-N-formylglycinamide <=> 2-(Formamido)-N1-(5'-phosphoribosyl)acetamidine. Reaction R04463: ATP + 5'-Phosphoribosyl-N-formylglycinamide + L-Glutamine + H2O <=> ADP + Orthophosphate + 2-(Formamido)-N1-(5'-phosphoribosyl)acetamidine + L-Glutamate [EC 6.3.5.3]. Catalysed by phosphoribosylformylglycinamidine synthase (PFAS, purL, K01952); phosphoribosylformylglycinamidine synthase subunit PurS (purS, K23264); phosphoribosylformylglycinamidine synthase subunit PurQ / glutaminase (purQ, K23265); phosphoribosylformylglycinamidine synthase subunit PurL (purL, K23269); phosphoribosylformylglycinamidine synthase subunit PurSL (purSL, K23270).
Step 5: 2-(Formamido)-N1-(5'-phosphoribosyl)acetamidine <=> Aminoimidazole ribotide. Reaction R04208: ATP + 2-(Formamido)-N1-(5'-phosphoribosyl)acetamidine <=> ADP + Orthophosphate + Aminoimidazole ribotide [EC 6.3.3.1]. Catalysed by phosphoribosylformylglycinamidine cyclo-ligase (purM, K01933); phosphoribosylamine--glycine ligase / phosphoribosylglycinamide formyltransferase / phosphoribosylformylglycinamidine cyclo-ligase (GART, K11787); phosphoribosylamine--glycine ligase / phosphoribosylformylglycinamidine cyclo-ligase (ADE5, K11788).
Step 6: Aminoimidazole ribotide <=> 5-Carboxyamino-1-(5-phospho-D-ribosyl)imidazole. Reaction R07404: ATP + Aminoimidazole ribotide + HCO3- <=> ADP + Orthophosphate + 5-Carboxyamino-1-(5-phospho-D-ribosyl)imidazole [EC 6.3.4.18]. Catalysed by 5-(carboxyamino)imidazole ribonucleotide synthase (purK, K01589).
Step 7: Reaction R07405: 5-Carboxyamino-1-(5-phospho-D-ribosyl)imidazole <=> 1-(5-Phospho-D-ribosyl)-5-amino-4-imidazolecarboxylate [EC 5.4.99.18]. Catalysed by 5-(carboxyamino)imidazole ribonucleotide mutase (purE, K01588).
- Alternative to steps 6-7: Aminoimidazole ribotide <=> 1-(5-Phospho-D-ribosyl)-5-amino-4-imidazolecarboxylate. Reaction R04209: 1-(5-Phospho-D-ribosyl)-5-amino-4-imidazolecarboxylate <=> Aminoimidazole ribotide + CO2 [EC 4.1.1.21]. Catalysed by phosphoribosylaminoimidazole carboxylase / phosphoribosylaminoimidazole-succinocarboxamide synthase (PAICS, K01587); phosphoribosylaminoimidazole carboxylase (ADE2, K11808).
Step 8: 1-(5-Phospho-D-ribosyl)-5-amino-4-imidazolecarboxylate <=> 1-(5'-Phosphoribosyl)-5-amino-4-(N-succinocarboxamide)-imidazole. Reaction R04591: ATP + 1-(5-Phospho-D-ribosyl)-5-amino-4-imidazolecarboxylate + L-Aspartate <=> ADP + Orthophosphate + 1-(5'-Phosphoribosyl)-5-amino-4-(N-succinocarboxamide)-imidazole [EC 6.3.2.6]. Catalysed by phosphoribosylaminoimidazole carboxylase / phosphoribosylaminoimidazole-succinocarboxamide synthase (PAICS, K01587); phosphoribosylaminoimidazole-succinocarboxamide synthase (purC, K01923); fusion protein PurCD (purCD, K13713).
Step 9: 1-(5'-Phosphoribosyl)-5-amino-4-(N-succinocarboxamide)-imidazole <=> 1-(5'-Phosphoribosyl)-5-amino-4-imidazolecarboxamide. Reaction R04559: 1-(5'-Phosphoribosyl)-5-amino-4-(N-succinocarboxamide)-imidazole <=> Fumarate + 1-(5'-Phosphoribosyl)-5-amino-4-imidazolecarboxamide [EC 4.3.2.2]. Catalysed by adenylosuccinate lyase (purB, ADSL, K01756).
Step 10: 1-(5'-Phosphoribosyl)-5-amino-4-imidazolecarboxamide <=> 1-(5'-Phosphoribosyl)-5-formamido-4-imidazolecarboxamide. Reaction R04560: 10-Formyltetrahydrofolate + 1-(5'-Phosphoribosyl)-5-amino-4-imidazolecarboxamide <=> Tetrahydrofolate + 1-(5'-Phosphoribosyl)-5-formamido-4-imidazolecarboxamide [EC 2.1.2.3]. Catalysed by phosphoribosylaminoimidazolecarboxamide formyltransferase / IMP cyclohydrolase (purH, K00602); phosphoribosylglycinamide/phosphoribosylaminoimidazolecarboxamide formyltransferase (purNH, K01492). Alternatively: Reaction R06975: Formate + ATP + 1-(5'-Phosphoribosyl)-5-amino-4-imidazolecarboxamide <=> ADP + Orthophosphate + 1-(5'-Phosphoribosyl)-5-formamido-4-imidazolecarboxamide [EC 6.3.4.23]. Catalysed by 5-formaminoimidazole-4-carboxamide-1-(beta)-D-ribofuranosyl 5'-monophosphate synthetase (purP, K06863).
Step 11: 1-(5'-Phosphoribosyl)-5-formamido-4-imidazolecarboxamide <=> IMP. Reaction R01127: IMP + H2O <=> 1-(5'-Phosphoribosyl)-5-formamido-4-imidazolecarboxamide [EC 3.5.4.10]. Catalysed by phosphoribosylaminoimidazolecarboxamide formyltransferase / IMP cyclohydrolase (purH, K00602); IMP cyclohydrolase (purO, K11176).

Lycopene biosynthesis, geranylgeranyl-PP => lycopene (module M00097):
Step 1: Geranylgeranyl diphosphate <=> Prephytoene diphosphate. Reaction R02065: 2 Geranylgeranyl diphosphate <=> Diphosphate + Prephytoene diphosphate [EC 2.5.1.148, 2.5.1.32]. Catalysed by 15-cis-phytoene synthase (crtB, K02291); 15-cis-phytoene synthase / lycopene beta-cyclase (AL2, K17841).
Step 2: Prephytoene diphosphate <=> 15-cis-Phytoene. Reaction R04218: Prephytoene diphosphate <=> Diphosphate + 15-cis-Phytoene [EC 2.5.1.32]. Catalysed by 15-cis-phytoene synthase (crtB, K02291); 15-cis-phytoene synthase / lycopene beta-cyclase (AL2, K17841).
Step 3: 15-cis-Phytoene <=> 15,9'-dicis-Phytofluene. Reaction R09653: 15-cis-Phytoene + Plastoquinone <=> 15,9'-dicis-Phytofluene + Plastoquinol [EC 1.3.5.5]. Catalysed by 15-cis-phytoene desaturase (PDS, crtP, K02293).
Step 4: 15,9'-dicis-Phytofluene <=> 9,15,9'-tricis-zeta-Carotene. Reaction R09654: 15,9'-dicis-Phytofluene + Plastoquinone <=> 9,15,9'-tricis-zeta-Carotene + Plastoquinol [EC 1.3.5.5]. Catalysed by 15-cis-phytoene desaturase (PDS, crtP, K02293).
Step 5: Reaction R09655: 9,15,9'-tricis-zeta-Carotene <=> 9,9'-dicis-zeta-Carotene [EC 5.2.1.12]. Catalysed by zeta-carotene isomerase (Z-ISO, K15744).
Step 6: 9,9'-dicis-zeta-Carotene <=> 7,9,9'-tricis-Neurosporene. Reaction R09656: 9,9'-dicis-zeta-Carotene + Quinone <=> 7,9,9'-tricis-Neurosporene + Hydroquinone [EC 1.3.5.6]. Catalysed by zeta-carotene desaturase (ZDS, crtQ, K00514).
Step 7: 7,9,9'-tricis-Neurosporene <=> 7,9,7',9'-tetracis-Lycopene. Reaction R09658: 7,9,9'-tricis-Neurosporene + Quinone <=> 7,9,7',9'-tetracis-Lycopene + Hydroquinone [EC 1.3.5.6]. Catalysed by zeta-carotene desaturase (ZDS, crtQ, K00514).
Step 8: Reaction R07512: 7,9,7',9'-tetracis-Lycopene <=> Lycopene [EC 5.2.1.13]. Catalysed by prolycopene isomerase (crtISO, crtH, K09835).
Step 9: From the product of step 2: 15-cis-Phytoene <=> all-trans-Phytofluene. Reaction R09692: 15-cis-Phytoene + Acceptor <=> all-trans-Phytofluene + Reduced acceptor [EC 1.3.99.28, 1.3.99.29, 1.3.99.30, 1.3.99.31]. Catalysed by phytoene desaturase (crtI, K10027); phytoene desaturase (3,4-didehydrolycopene-forming) (AL1, K15745).
Step 10: all-trans-Phytofluene <=> all-trans-zeta-Carotene. Reaction R04787: all-trans-Phytofluene + Acceptor <=> all-trans-zeta-Carotene + Reduced acceptor [EC 1.3.5.5, 1.3.99.28, 1.3.99.29, 1.3.99.30, 1.3.99.31]. Catalysed by 15-cis-phytoene desaturase (PDS, crtP, K02293); phytoene desaturase (crtI, K10027); phytoene desaturase (3,4-didehydrolycopene-forming) (AL1, K15745).
Step 11: all-trans-zeta-Carotene <=> all-trans-Neurosporene. Reaction R04798: all-trans-zeta-Carotene + Reduced acceptor + Oxygen <=> all-trans-Neurosporene + 2 H2O + Acceptor [EC 1.3.5.6, 1.3.99.26, 1.3.99.28, 1.3.99.30, 1.3.99.31]. Catalysed by zeta-carotene desaturase (ZDS, crtQ, K00514); phytoene desaturase (crtI, K10027); phytoene desaturase (3,4-didehydrolycopene-forming) (AL1, K15745).
Step 12: all-trans-Neurosporene <=> Lycopene. Reaction R04800: all-trans-Neurosporene + Reduced acceptor + Oxygen <=> Lycopene + Acceptor + 2 H2O [EC 1.3.5.6, 1.3.99.26, 1.3.99.30, 1.3.99.31]. Catalysed by zeta-carotene desaturase (ZDS, crtQ, K00514); phytoene desaturase (crtI, K10027); phytoene desaturase (3,4-didehydrolycopene-forming) (AL1, K15745).

C5 isoprenoid biosynthesis, mevalonate pathway, archaea (module M00849):
Step 1: Acetyl-CoA <=> Acetoacetyl-CoA. Reaction R00238 (ACAT, fadA, ACAA2, HADHB, ACAA1), as in step 28 of module M00087.
Step 2: Acetoacetyl-CoA + Acetyl-CoA <=> (S)-3-Hydroxy-3-methylglutaryl-CoA. Reaction R01978: (S)-3-Hydroxy-3-methylglutaryl-CoA + CoA <=> Acetyl-CoA + H2O + Acetoacetyl-CoA [EC 2.3.3.10]. Catalysed by hydroxymethylglutaryl-CoA synthase (HMGCS, K01641).
Step 3: (S)-3-Hydroxy-3-methylglutaryl-CoA => (R)-Mevalonate. Reaction R02082: (R)-Mevalonate + CoA + 2 NADP+ <=> (S)-3-Hydroxy-3-methylglutaryl-CoA + 2 NADPH + 2 H+ [EC 1.1.1.34]. Catalysed by hydroxymethylglutaryl-CoA reductase (NADPH) (HMGCR, K00021). Alternatively: Reaction R02081: (R)-Mevalonate + CoA + 2 NAD+ <=> (S)-3-Hydroxy-3-methylglutaryl-CoA + 2 NADH + 2 H+ [EC 1.1.1.88]. Catalysed by hydroxymethylglutaryl-CoA reductase (mvaA, K00054).
Step 4: (R)-Mevalonate <=> (R)-5-Phosphomevalonate. Reaction R02245: ATP + (R)-Mevalonate <=> ADP + (R)-5-Phosphomevalonate [EC 2.7.1.36]. Catalysed by mevalonate kinase (MVK, mvaK1, K00869).
Step 5: (R)-5-Phosphomevalonate <=> trans-Anhydromevalonate 5-phosphate. Reaction R12894: (R)-5-Phosphomevalonate <=> trans-Anhydromevalonate 5-phosphate + H2O [EC 4.2.1.182]. Catalysed by phosphomecalonate degydratase small subunit (acnX2, K09128); phosphomecalonate degydratase large subunit (acnX1, K25517).
Step 6: trans-Anhydromevalonate 5-phosphate <=> Isopentenyl phosphate. Reaction R12895: trans-Anhydromevalonate 5-phosphate <=> Isopentenyl phosphate + CO2 [EC 4.1.1.126]. Catalysed by flavin prenyltransferase (ubiX, bsdB, K03186); anhydromevalonate phosphate decarboxylase (K25518).
- Alternative to steps 5-6: (R)-5-Phosphomevalonate <=> Isopentenyl phosphate. Reaction R10561: (R)-5-Phosphomevalonate + ATP <=> Isopentenyl phosphate + ADP + Orthophosphate + CO2 [EC 4.1.1.99]. Catalysed by phosphomevalonate decarboxylase (pmd, K17942).
Step 7: From the product of step 3: (R)-Mevalonate <=> (R)-Mevalonate 3-phosphate. Reaction R10779: (R)-Mevalonate + ATP <=> (R)-Mevalonate 3-phosphate + ADP [EC 2.7.1.185]. Catalysed by mevalonate-3-kinase (K18689).
Step 8: (R)-Mevalonate 3-phosphate <=> (R)-Mevalonate 3,5-bisphosphate. Reaction R10780: (R)-Mevalonate 3-phosphate + ATP <=> (R)-Mevalonate 3,5-bisphosphate + ADP [EC 2.7.1.186]. Catalysed by mevalonate-3-phosphate-5-kinase (K18690).
Step 9: (R)-Mevalonate 3,5-bisphosphate <=> Isopentenyl phosphate. Reaction R10781: (R)-Mevalonate 3,5-bisphosphate <=> Isopentenyl phosphate + CO2 + Orthophosphate [EC 4.1.1.110]. Catalysed by bisphosphomevalonate decarboxylase (K22813).
Step 10: Isopentenyl phosphate <=> Isopentenyl diphosphate. Reaction R10093: ATP + Isopentenyl phosphate <=> ADP + Isopentenyl diphosphate [EC 2.7.4.26]. Catalysed by isopentenyl phosphate kinase (ipk, K06981).
Step 11: Reaction R01123: Isopentenyl diphosphate <=> Dimethylallyl diphosphate [EC 5.3.3.2]. Catalysed by isopentenyl-diphosphate Delta-isomerase (idi, IDI, K01823).

Calicheamicin biosynthesis, calicheamicinone => calicheamicin (module M00833):
Step 1: Malonyl-CoA <=> Orsellinate-[acp]. Reaction R11412: Acetyl-CoA + 3 Malonyl-CoA + Acyl-carrier protein <=> Orsellinate-[acp] + 4 CoA + 3 CO2 + H2O [EC 2.3.1.-]. Catalysed by orsellinic acid synthase (calO5, K21254).
Step 2: Orsellinate-[acp] <=> 2-Methoxyorsellinate-[acp]. Reaction R11413: S-Adenosyl-L-methionine + Orsellinate-[acp] <=> S-Adenosyl-L-homocysteine + 2-Methoxyorsellinate-[acp] [EC 2.1.1.-]. Catalysed by orsellinic acid C2-O-methyltransferase (calO6, K21255).
Step 3: 2-Methoxyorsellinate-[acp] <=> 5-Iodo-2-methoxyorsellinate-[acp]. Reaction R11414: 2-Methoxyorsellinate-[acp] + Iodide <=> 5-Iodo-2-methoxyorsellinate-[acp]. Catalysed by flavin-dependent halogenase (calO3, K21256).
Step 4: Reaction R11415: 5-Iodo-2-methoxyorsellinate-[acp] <=> 3-Hydroxy-5-iodo-2-methoxyorsellinate-[acp] [EC 1.14.-.-]. Catalysed by orsellenic acid P450 oxidase (calO2, K21257).
Step 5: 3-Hydroxy-5-iodo-2-methoxyorsellinate-[acp] <=> 5-Iodo-2,3-dimethoxyorsellinate-[acp]. Reaction R11416: S-Adenosyl-L-methionine + 3-Hydroxy-5-iodo-2-methoxyorsellinate-[acp] <=> S-Adenosyl-L-homocysteine + 5-Iodo-2,3-dimethoxyorsellinate-[acp] [EC 2.1.1.-]. Catalysed by orsellinic acid C3-O-methyltransferase (calO1, K21258).
Step 6: New starting compound: Calicheamicinone <=> Calicheamicin T0. Reaction R11417: dTDP-4-hydroxyamino-4,6-dideoxy-alpha-D-glucose + Calicheamicinone <=> dTDP + Calicheamicin T0 [EC 2.4.1.-]. Catalysed by calicheamicinone 4-hydroxyamino-4,6-dideoxy-alpha-D-glucosyltransferase (calG3, K21259).
Step 7: Calicheamicin T0 <=> 4-Deoxy-4-thio-alpha-D-digitoxosyl-calicheamicin T0. Reaction R11418: dTDP-4-deoxy-4-thio-alpha-D-digitoxose + Calicheamicin T0 <=> dTDP + 4-Deoxy-4-thio-alpha-D-digitoxosyl-calicheamicin T0 [EC 2.4.1.-]. Catalysed by calicheamicin 4-deoxy-4-thio-alpha-D-digitoxosyltransferase (calG2, K21260).
Step 8: 4-Deoxy-4-thio-alpha-D-digitoxosyl-calicheamicin T0 + 5-Iodo-2,3-dimethoxyorsellinate-[acp] <=> Calicheamicin PsAg. Reaction R11419: 4-Deoxy-4-thio-alpha-D-digitoxosyl-calicheamicin T0 + 5-Iodo-2,3-dimethoxyorsellinate-[acp] <=> Calicheamicin PsAg + Acyl-carrier protein. Catalysed by acyltransferase (calO4, K21261).
Step 9: Calicheamicin PsAg <=> Calicheamicin alpha1(I). Reaction R11420: dTDP-4-ethylamino-3-O-methyl-2,4-dideoxy-L-threo-pentopyranose + Calicheamicin PsAg <=> dTDP + Calicheamicin alpha1(I) [EC 2.4.2.-]. Catalysed by calicheamicin aminopentosyltransferase (calG4, K21262).
Step 10: Calicheamicin alpha1(I) <=> Calicheamicin gamma(1)I. Reaction R11422: dTDP-3-O-methyl-beta-L-rhamnose + Calicheamicin alpha1(I) <=> dTDP + Calicheamicin gamma(1)I [EC 2.4.1.-]. Catalysed by calicheamicin 3'-O-methyl-rhamnosyltransferase (calG1, K21263).
Step 11: From the product of step 8: Calicheamicin PsAg <=> Calicheamicin alpha3(I). Reaction R11423: dTDP-3-O-methyl-beta-L-rhamnose + Calicheamicin PsAg <=> dTDP + Calicheamicin alpha3(I) [EC 2.4.1.-]. Catalysed by calicheamicin 3'-O-methyl-rhamnosyltransferase (calG1, K21263).
Step 12: Calicheamicin alpha3(I) <=> Calicheamicin gamma(1)I. Reaction R11421: dTDP-4-ethylamino-3-O-methyl-2,4-dideoxy-L-threo-pentopyranose + Calicheamicin alpha3(I) <=> dTDP + Calicheamicin gamma(1)I [EC 2.4.2.-]. Catalysed by calicheamicin aminopentosyltransferase (calG4, K21262).

QS-7 biosynthesis, 2,3-epoxysqualene => QS-7 (module M00971):
Step 1: Reaction R06469: (S)-2,3-Epoxysqualene <=> beta-Amyrin [EC 5.4.99.39]. Catalysed by beta-amyrin synthase (LUP4, K15813).
